Reaction: 3-hydroxypropanoyl-CoA = acryloyl-CoA + H2O
Mass and charge balanced.
Compounds:
- 3-hydroxypropanoyl-CoA (MNXM1363894; chebi:58528), C24H36N7O18P3S, charge -4, SMILES CC(C)(COP(=O)([O-])OP(=O)([O-])OC[C@H]1O[C@@H](N2C=NC3=C2N=CN=C3N)[C@H](O)[C@@H]1OP(=O)([O-])[O-])[C@@H](O)C(=O)NCCC(=O)NCCSC(=O)CCO
- acryloyl-CoA (MNXM1364005; chebi:57367), C24H34N7O17P3S, charge -4, SMILES C=CC(=O)SCCNC(=O)CCNC(=O)[C@H](O)C(C)(C)COP(=O)([O-])OP(=O)([O-])OC[C@H]1O[C@@H](N2C=NC3=C2N=CN=C3N)[C@H](O)[C@@H]1OP(=O)([O-])[O-]
- H2O (WATER; mnx:WATER), H2O, charge 0, SMILES [H]O[H]

The same reaction in each source database:
- BiGG: H2O H2O + Propenoyl-CoA = 3-Hydroxypropionyl-CoA
- BiGG: 3-Hydroxypropionyl-CoA = H2O H2O + Propenoyl-CoA
- KEGG: 3-Hydroxypropionyl-CoA <=> Propenoyl-CoA + H2O
- MetaCyc: 3-hydroxypropanoyl-CoA <=> acryloyl-CoA + H2O
- Rhea: 3-hydroxypropanoyl-CoA = acryloyl-CoA + H2O
- SABIO-RK: 3-Hydroxypropanoyl-CoA = H2O + Acryloyl-CoA
- ModelSEED: 3-Hydroxypropanoyl-CoA = H2O + Acrylyl-CoA
- ModelSEED: H2O + Acrylyl-CoA = 3-Hydroxypropanoyl-CoA
- VMH: 3-hydroxypropanoyl-CoA(4-) => Water + acryloyl-CoA(4-)
- VMH: Water + acryloyl-CoA(4-) => 3-hydroxypropanoyl-CoA(4-)

Names: 3-Hydroxypropionyl-CoA hydro-lyase; 3-Hydroxypropionyl-CoA hydro-lyase, mitochondria; Propenoyl-CoA hydrolase (x); 3-hydroxypropionyl-CoA hydro-lyase; 3-hydroxypropionyl-CoA dehydratase; R03045; RXN-6383.m; RXN-6383; reac_853; RXN-6383.x; enoyl-CoA hydratase
EC numbers: 4.2.1.-; 4.2.1.116 (3-hydroxypropionyl-CoA dehydratase); 4.2.1.17 (enoyl-CoA hydratase)
Source identifiers: BiGG HPHL, BiGG PRPNCOAHYDm, BiGG PRPNCOAHYDx, KEGG R03045, MetaCyc RXN-6383, Rhea 26518, SABIO-RK 2892, ModelSEED rxn02181, ModelSEED rxn28323, ModelSEED rxn30870, ModelSEED rxn32064, VMH 3HPCOAHL, VMH PRPNCOAHYDm, VMH PRPNCOAHYDx
MetaNetX MNXR188239
